A biosynthetic gene cluster
Organism: Streptomyces actuosus (NCBI taxon 1885)
Biosynthetic class: ribosomal, RiPP (RiPP type Thiopeptide)
Locus: FJ438820.1
Annotation: completeness unknown, quality questionable.

Genes, in cluster order
- nos1 (ACR48327.1): Nos1
- nos2 (ACR48328.1): Nos2
- nos3 (ACR48329.1): Nos3
- nosA (ACR48330.1): NosA. predicted role: biosynthetic; domains thio_amide
- nosB (ACR48331.1): NosB. predicted role: biosynthetic, additional; domains p450
- nosC (ACR48332.1): NosC. predicted role: biosynthetic, additional; domains p450
- nosD (ACR48333.1): NosD. predicted role: biosynthetic; domains Lant_dehydr_C
- nosE (ACR48334.1): NosE. predicted role: biosynthetic; domains Lant_dehydr_N
- nosF (ACR48335.1): NosF. predicted role: biosynthetic; domains PF00881
- nosG (ACR48336.1): NosG. predicted role: biosynthetic; domains YcaO, TIGR03604
- nosH (ACR48337.1): NosH. predicted role: biosynthetic, additional; domains Thiopeptide_F_RRE, Heterocycloanthracin_C_RRE
- nosI (ACR48338.1): NosI. predicted role: biosynthetic, additional; domain order AMP-binding
- nosJ (ACR48339.1): NosJ
- nosK (ACR48340.1): NosK. predicted role: biosynthetic, additional; domains PF00561, Abhydrolase_6
- nosL (ACR48341.1): NosL. predicted role: biosynthetic; domains PF06968
- nosM (ACR48342.1): NosM. predicted role: biosynthetic; domains thiostrepton
- nosN (ACR48343.1): NosN. predicted role: biosynthetic; domains PF04055
- nosO (ACR48344.1): NosO. predicted role: biosynthetic; domains Lant_dehydr_C
- nosP (ACR48345.1): NosP. predicted role: regulatory
- nos4 (ACR48346.1): Nos4
- nos5 (ACR48347.1): Nos5
- nos6 (ACR48348.1): Nos6
- nos7 (ACR48349.1): Nos7
- nos8 (ACR48350.1): Nos8
- nos9 (ACR48351.1): Nos9
- nos10 (ACR48352.1): Nos10

References: PMID 19678698

This cluster makes nosiheptide (MIBiG BGC0000610).

Compounds
- nosiheptide: C51H43N13O12S6, 1221.1478 Da; SMILES C/C=C\1/C2=NC(=CS2)C(=O)NC3CC(C(=O)OCC4=C5C(=C(C(=O)SCC(C6=NC(=CS6)C7=N/C(=C/8\NC(=CS8)C(=O)NC(=C)C(=O)N)/C(=O)C=C7C9=NC(=CS9)C(=O)NC(C(=O)N1)C(C)O)NC(=O)C1=CSC3=N1)NC5=CC=C4)C)O; bioactivity: antibacterial; database ids pubchem:70691386